Organism: Mus musculus

Receptors in cell-cell communication lists:
1. Cubn (Cubilin): listed by Baccin 2020; most lists have ligand and receptor the other way round; membrane ligand; curators' verdict: not expressed
2. Lrpap1 (Alpha-2-macroglobulin receptor-associated protein): listed by Baccin 2020; most lists have ligand and receptor the other way round; membrane ligand; curators' verdict: not expressed

Ligand: Lrp2
Protein name: Low-density lipoprotein receptor-related protein 2